Organism: Arabidopsis thaliana
Source: PlantGSEA

Genes (50):
ACA10, ADR1-L2, AT1G22930, AT1G47400, AT1G73120, AT1G77280, AT2G19410, AT2G20030, AT2G42750, AT3G06890, AT3G07720, AT3G11420, AT3G27050, AT3G56360, AT3G58060, AT3G61410, AT4G29780, AT5G05250, AT5G09760, AT5G21090, AT5G38820, ATK3, ATL3, ATP-PRT1, BHLH101,
bHLH39, BTS, CDI, CGLD27, DWF4, FRO3, GLP5, GRF11, GSTL1, GUS1, IREG2, IRT1, IRT2, MTK, MTPA2, NAS4, NRAMP4, NSL1, OPT3, ORG1, PCS2, PYE, ROPGEF10, SUC1, ZIF1

Significant up-regulation in ZONE3 of longitudinal  in response to iron-deprivation (Table S2 PubmedID:18436742)

Gene set: DINNENY_ZONE3_FE-DEPRIVATION_UP
Little is known about the way developmental cues affect how cells interpret their environment. We characterized the transcriptional response to high salinity of different cell layers and developmental stages of the Arabidopsis root and found that transcriptional responses are highly constrained by developmental parameters. These transcriptional changes lead to the differential regulation of specific biological functions in subsets of cell layers, several of which correspond to observable physiological changes. We showed that known stress pathways primarily control semiubiquitous responses and used mutants that disrupt epidermal patterning to reveal cell-layer¨Cspecific and inter¨Ccell-layer effects. By performing a similar analysis using iron deprivation, we identified common cell-type¨Cspecific stress responses and revealed the crucial role the environment plays in defining the transcriptional outcome of cell-fate decisions
Authors: Liming Lai and Xijin Ge
Collection: Literature
